Oxidative Stress and Intervertebral Disc Degeneration: Pathophysiology, Signaling Pathway, and Therapy
Oxidative Stress and Intervertebral Disc Degeneration: Pathophysiology, Signaling Pathway, and Therapy. Yanrun Li, et al. Oxid Med Cell Longev. 2022;2022:1984742. PMC9576411, F1

The vicious positive feedback loop in oxidative stress. When the balance between oxidation and antioxidation is broken, the body will undergo oxidative stress. On the one hand, ROS can impair cells under oxidative stress. Impaired cells, on the other hand, produce more ROS, exacerbating oxidative stress. ROS: reactive oxygen species; SOD: superoxide dismutase; CAT: catalase; GPX: glutathione peroxidase.
